Relations of Homo sapiens CFD in Comparative Toxicogenomics Database, through Pathway Commons
This database curates links between chemicals and genes. Its gene-to-gene pairs are inferred by rule, often only because both genes are linked to the same chemical, so the cited papers may not show a direct effect.

CFD controls expression of IL6 [PMID 22832039].
CFD has its expression controlled by CEBPA [PMID 32623605]; INS [PMID 28628672]; NOG [PMID 27188386]; NR1I2 [PMID 22790967]; PER1 [PMID 24144995]; TGFB1 [PMID 30165855].
CFD is affected by 17beta-estradiol [PMID 30165855]; 2,3,7,8-tetrachlorodibenzodioxine [PMID 18343893, 22574217, 34747641]; 3-isobutyl-1-methyl-7H-xanthine [PMID 28628672]; 5-aza-2'-deoxycytidine [PMID 23300844]; Arsenic Trioxide [PMID 29633893]; Mercury [PMID 16823088]; Resveratrol [PMID 24802182]; all-trans-retinoic acid [PMID 23830798]; aristolochic acid A [PMID 33212167]; asbestos [PMID 22832039]; benzo[a]pyrene [PMID 27901495]; bis(2-chloroethyl) sulfide [PMID 33491125]; bisphenol A [PMID 24418828, 24586524, 25068083, 26364221, 27014939, 28628672 and 3 more]; calcitriol [PMID 26485663]; cisplatin [PMID 23300844, 27392435]; copper(II) sulfate [PMID 19549813]; dexamethasone [PMID 19853017, 24418828, 25047013, 28628672]; diallyl disulfide [PMID 36758788]; dicrotophos [PMID 28302478]; dorsomorphin [PMID 27188386]; entinostat [PMID 26272509, 27188386]; ethanol [PMID 15353170, 24144995]; graphene oxide [PMID 33219560]; indometacin [PMID 28628672]; iron dichloride [PMID 35984750].
CFD is affected by lithium chloride [PMID 23527032]; lutein [PMID 26504594]; metformin [PMID 17148569]; silicon dioxide [PMID 25895662]; sodium arsenite [PMID 29301061]; temozolomide [PMID 31758290]; troglitazone [PMID 10097144, 19122273, 21515302, 21877759]; valproic acid [PMID 19101580, 23179753, 24383497, 24935251, 25979313, 26272509 and 4 more].